MNXR137084: 4-Hydroxybutanoic acid transport via proton symport

Reaction: PMF (MNXM01) [side 1] + 4-hydroxybutanoate (MNXM728793) [side 1] = PMF (MNXM01) [side 2] + 4-hydroxybutanoate (MNXM728793) [side 2]
Mass and charge balanced. Transport between compartments.
Compounds:
- PMF (MNXM01; mnx:PMF), H, charge 1, SMILES [H+]
- 4-hydroxybutanoate (MNXM728793; chebi:16724), C4H7O3, charge -1, SMILES O=C([O-])CCCO

The same reaction in each source database:
- ModelSEED rxn12565 (4-Hydroxybutanoic acid transport via proton symport): H+ [outside] + 4-Hydroxybutanoate [outside] = H+ [inside] + 4-Hydroxybutanoate [inside]
